Calcium Oxalate
Mus musculus, Comparative Toxicogenomics Database, MeSH D002129

Effects on cell and tissue processes:
- [Oxalic Acid affects the reaction [[[lead acetate results in increased abundance of Lead] which affects cellular calcium ion homeostasis] which results in increased abundance of Calcium]] which results in increased secretion of Calcium Oxalate, in Kidney Tubules, Collecting, Cell Line, Transformed, Extracellular Fluid (PMID 39153536)
- Thapsigargin inhibits the reaction [[Oxalic Acid affects the reaction [[[lead acetate results in increased abundance of Lead] which affects cellular calcium ion homeostasis] which results in increased abundance of Calcium]] which results in increased secretion of Calcium Oxalate], in Kidney Tubules, Collecting, Cell Line, Transformed, Extracellular Fluid (PMID 39153536)
